Organism: Homo sapiens
Source: CancerGeneCensus, mutation type

Members (18):
- APOBEC3B, ARHGEF10, ARHGEF10L, BAZ1A, CASP3, CASP9, CCNC, CDKN2C, CPEB3, GPC5, IGF2BP2, LEPROTL1, MGMT, N4BP2, RAD17, RFWD3, SOX21, USP44

Category: D